alpha-D-sedoheptulopyranose 7-phosphate (cpd33913) in ModelSEED biochemistry

formula C7H13O10P, charge -2, mass 288.147; SMILES O=P([O-])([O-])OC[C@H]1O[C@@](O)(CO)[C@@H](O)[C@H](O)[C@@H]1O; InChIKey CBIDVWSRUUODHL-OVHBTUCOSA-L

MetaCyc CPD-19339

Consumed in:
- alpha-D-sedoheptulopyranose 7-phosphate => H2O + Phosphate + H+ + (5R)-2,3,5-trihydroxy-5-(hydroxymethyl)cyclohex-2-en-1-one (rxn42343, EC 4.2.3.154)
- alpha-D-sedoheptulopyranose 7-phosphate => Phosphate + 2-epi-5-epi-valiolone (rxn48535, EC 4.2.3.152)